# class a rhodopsin lipid
Organism: Homo sapiens
Source: GPCRdb, functional category of intercellular communication
Parent category: receptor

Members (36):
- CNR1, CNR2, CYSLTR1, CYSLTR2, FFAR1, FFAR2, FFAR3, FFAR4, GPR119, GPR18, GPR42, GPR55, LPAR1, LPAR2, LPAR3, LPAR4, LPAR5, LPAR6, LTB4R, LTB4R2, OXER1, PTAFR, PTGDR, PTGDR2, PTGER1, PTGER2, PTGER3, PTGER4, PTGFR, PTGIR, S1PR1, S1PR2, S1PR3, S1PR4, S1PR5, TBXA2R